Wnt-beta-catenin pathway signals metastasis-associated tumor cell phenotypes in triple negative breast cancers.
Wnt-beta-catenin pathway signals metastasis-associated tumor cell phenotypes in triple negative breast cancers. Pradip De, et al. Oncotarget. 2016 Jul 12;7(28):43124-43149. PMC5190013, F10

The Wnt signaling pathway is activated following the binding of extracellular Wnt ligands (often secreted by the cell) to Frizzled transmembrane receptors. Canonical Wnt signaling causes the activation of beta-catenin-TCF complexes leading to the transcriptional activation of beta-catenin target genes (as stated in the discussion).

Candidate Homo sapiens genes, from OCR of the figure and alias matching: CTNNB1, LRP6, LRP5, APC, MYC, GSK3B, CCND1, CDH1, MMP7
